Equation: a purine 2'-deoxy-D-ribonucleoside + phosphate = a purine nucleobase + 2-deoxy-alpha-D-ribose 1-phosphate
Left side:
- a purine 2'-deoxy-D-ribonucleoside [purines 2'-deoxy-D-ribonucleoside]: CHEBI:142361; formula C10H11N4O3R2, charge 0; SMILES *C1=Nc2c(ncn2[C@H]2C[C@H](O)[C@@H](CO)O2)C(=*)N1
- phosphate [hydrogenphosphate]: CHEBI:43474; formula HO4P, charge -2; SMILES O=P([O-])([O-])O
Right side:
- a purine nucleobase [purine nucleobase]: CHEBI:26386; formula C5H3N4R2, charge 0; SMILES *C1=Nc2[nH]cnc2C(=*)N1
- 2-deoxy-alpha-D-ribose 1-phosphate [2-deoxy-α-D-ribose 1-phosphate(2−)]: CHEBI:57259; formula C5H9O7P, charge -2; SMILES O=P([O-])([O-])O[C@@H]1C[C@H](O)[C@@H](CO)O1
Reaction SMILES (left to right): *C1=NC2=C(N=CN2[C@H]2C[C@H](O)[C@@H](CO)O2)C(=*)N1.O=P([O-])([O-])O>>*/C1=N/C2=C(N=CN2)C(=*)N1.O=P([O-])([O-])O[C@@H]1C[C@H](O)[C@@H](CO)O1
Status: approved, chemically balanced.
General form of 3 reaction(s):
- 2'-deoxyguanosine + phosphate = 2-deoxy-alpha-D-ribose 1-phosphate + guanine (RHEA:27738)
- 2'-deoxyadenosine + phosphate = 2-deoxy-alpha-D-ribose 1-phosphate + adenine (RHEA:27742)
- 2'-deoxyinosine + phosphate = 2-deoxy-alpha-D-ribose 1-phosphate + hypoxanthine (RHEA:27750)

Enzymes curated in Swiss-Prot (210 proteins, 199 organisms):
- Cellulomonas sp: punA (P81989; experimental; PMID:10600382)
- Geobacillus stearothermophilus (Bacillus stearothermophilus): punA (P77834; experimental; PMID:8782414); deoD (P77835; by sequence model)
- Saccharolobus solfataricus (strain ATCC 35092 / DSM 1617 / JCM 11322 / P2) (Sulfolobus solfataricus): SSO2706 (P50389; experimental; PMID:15819883)
- Actinobacillus pleuropneumoniae (Haemophilus pleuropneumoniae): deoD (P94164; by sequence model)
- Actinobacillus pleuropneumoniae serotype 3 (strain JL03): deoD (B0BPV3; by sequence model)
- Actinobacillus pleuropneumoniae serotype 5b (strain L20): deoD (A3N122; by sequence model)
- Actinobacillus pleuropneumoniae serotype 7 (strain AP76): deoD (B3H1P6; by sequence model)
- Actinobacillus succinogenes (strain ATCC 55618 / DSM 22257 / CCUG 43843 / 130Z): deoD (A6VM01; by sequence model)
- Aliivibrio fischeri (strain ATCC 700601 / ES114) (Vibrio fischeri): deoD3 (Q5DYV8; by sequence model); deoD2 (Q5E0H4; by sequence model); deoD1 (Q5E7J4; by sequence model)
- Aliivibrio salmonicida (strain LFI1238) (Vibrio salmonicida (strain LFI1238)): deoD (B6ER81; by sequence model)
- Alkaliphilus metalliredigens (strain QYMF): deoD (A6TVU0; by sequence model)
- Anoxybacillus flavithermus (strain DSM 21510 / WK1): deoD (B7GKU4; by sequence model)
- Bacillus anthracis: deoD (Q81T09; by sequence model)
- Bacillus anthracis (strain A0248): deoD (C3P552; by sequence model)
- Bacillus anthracis (strain CDC 684 / NRRL 3495): deoD (C3L9J6; by sequence model)
- Bacillus cereus: deoD (Q5EEL8; by sequence model)
- Bacillus cereus (strain 03BB102): deoD (C1EMV9; by sequence model)
- Bacillus cereus (strain AH187): deoD (B7HKX2; by sequence model)
- Bacillus cereus (strain AH820): deoD (B7JGU6; by sequence model)
- Bacillus cereus (strain ATCC 10987 / NRS 248): deoD (Q73B32; by sequence model)
- Bacillus cereus (strain ATCC 14579 / DSM 31 / CCUG 7414 / JCM 2152 / NBRC 15305 / NCIMB 9373 / NCTC 2599 / NRRL B-3711): deoD (Q81FV5; by sequence model)
- Bacillus cereus (strain B4264): deoD (B7HHL7; by sequence model)
- Bacillus cereus (strain G9842): deoD (B7IP41; by sequence model)
- Bacillus cereus (strain Q1): deoD (B9IVI6; by sequence model)
- Bacillus cereus (strain ZK / E33L): deoD (Q63DR9; by sequence model)
- Bacillus cytotoxicus (strain DSM 22905 / CIP 110041 / 391-98 / NVH 391-98): deoD (A7GN01; by sequence model)
- Bacillus licheniformis (strain ATCC 14580 / DSM 13 / JCM 2505 / CCUG 7422 / NBRC 12200 / NCIMB 9375 / NCTC 10341 / NRRL NRS-1264 / Gibson 46): deoD (Q65IE9; by sequence model)
- Bacillus mycoides (strain KBAB4) (Bacillus weihenstephanensis): deoD (A9VLN1; by sequence model)
- Bacillus subtilis (strain 168): deoD (O34925; by sequence model); punA (P46354; by similarity)
- Bacillus thuringiensis (strain Al Hakam): deoD (A0RBS0; by sequence model)
- Bacillus thuringiensis subsp. konkukian (strain 97-27): deoD (Q6HL92; by sequence model)
- Bacillus velezensis (strain DSM 23117 / BGSC 10A6 / LMG 26770 / FZB42) (Bacillus amyloliquefaciens subsp. plantarum): deoD (A7Z5M8; by sequence model)
- Brevibacillus brevis (strain 47 / JCM 6285 / NBRC 100599): deoD (C0ZDZ3; by sequence model)
- Buchnera aphidicola subsp. Acyrthosiphon pisum (strain 5A): deoD (B8D9W3; by sequence model)
- Buchnera aphidicola subsp. Acyrthosiphon pisum (strain APS) (Acyrthosiphon pisum symbiotic bacterium): deoD (P57606; by sequence model)
- Buchnera aphidicola subsp. Acyrthosiphon pisum (strain Tuc7): deoD (B8D865; by sequence model)
- Buchnera aphidicola subsp. Baizongia pistaciae (strain Bp): deoD (Q89A58; by sequence model)
- Buchnera aphidicola subsp. Schizaphis graminum (strain Sg): deoD (Q8K937; by sequence model)
- Caldanaerobacter subterraneus subsp. tengcongensis (strain DSM 15242 / JCM 11007 / NBRC 100824 / MB4) (Thermoanaerobacter tengcongensis): deoD (Q8R973; by sequence model)
- Chromobacterium violaceum (strain ATCC 12472 / DSM 30191 / JCM 1249 / CCUG 213 / NBRC 12614 / NCIMB 9131 / NCTC 9757 / MK): deoD (Q7NRT2; by sequence model)
- Citrobacter koseri (strain ATCC BAA-895 / CDC 4225-83 / SGSC4696): deoD (A8ALX7; by sequence model)
- Clostridium beijerinckii (strain ATCC 51743 / NCIMB 8052) (Clostridium acetobutylicum): deoD (A6M0X2; by sequence model)
- Clostridium novyi (strain NT): deoD (A0Q1A0; by sequence model)
- Clostridium perfringens (strain ATCC 13124 / DSM 756 / JCM 1290 / NCIMB 6125 / NCTC 8237 / Type A): deoD (Q0TQJ7; by sequence model)
- Clostridium perfringens (strain SM101 / Type A): deoD (Q0ST47; by sequence model)
- Clostridium tetani (strain Massachusetts / E88): deoD (Q894Z3; by sequence model)
- Colwellia psychrerythraea (strain 34H / ATCC BAA-681) (Vibrio psychroerythus): deoD (Q483Q8; by sequence model)
- Cronobacter sakazakii (strain ATCC BAA-894) (Enterobacter sakazakii): deoD (A7MIG7; by sequence model)
- Dichelobacter nodosus (strain VCS1703A): deoD (A5EV41; by sequence model)
- Dinoroseobacter shibae (strain DSM 16493 / NCIMB 14021 / DFL 12): deoD (A8LJI8; by sequence model)
- Edwardsiella ictaluri (strain 93-146): deoD (C5BHJ5; by sequence model)
- Enterobacter sp. (strain 638): deoD (A4W6A1; by sequence model)
- Erwinia tasmaniensis (strain DSM 17950 / CFBP 7177 / CIP 109463 / NCPPB 4357 / Et1/99): deoD (B2VH53; by sequence model)
- Escherichia coli (strain 55989 / EAEC): deoD (B7LEN0; by sequence model)
- Escherichia coli (strain ATCC 8739 / DSM 1576 / NBRC 3972 / NCIMB 8545 / WDCM 00012 / Crooks): deoD (B1IS35; by sequence model)
- Escherichia coli (strain K12 / DH10B): deoD (B1XFJ4; by sequence model)
- Escherichia coli (strain K12 / MC4100 / BW2952): deoD (C4ZT66; by sequence model)
- Escherichia coli (strain K12): deoD (P0ABP8; by sequence model)
- Escherichia coli (strain SE11): deoD (B6I6N1; by sequence model)
- Escherichia coli (strain SMS-3-5 / SECEC): deoD (B1LEI9; by sequence model)
- Escherichia coli O127:H6 (strain E2348/69 / EPEC): deoD (B7UR12; by sequence model)
- Escherichia coli O139:H28 (strain E24377A / ETEC): deoD (A7ZVS7; by sequence model)
- Escherichia coli O157:H7: deoD (P0ABP9; by sequence model)
- Escherichia coli O157:H7 (strain EC4115 / EHEC): deoD (B5Z4R6; by sequence model)
- Escherichia coli O17:K52:H18 (strain UMN026 / ExPEC): deoD (B7NH52; by sequence model)
- Escherichia coli O45:K1 (strain S88 / ExPEC): deoD (B7MNJ1; by sequence model)
- Escherichia coli O6:H1 (strain CFT073 / ATCC 700928 / UPEC): deoD (Q8FA51; by sequence model)
- Escherichia coli O6:K15:H31 (strain 536 / UPEC): deoD (Q0T8S9; by sequence model)
- Escherichia coli O7:K1 (strain IAI39 / ExPEC): deoD (B7NW64; by sequence model)
- Escherichia coli O8 (strain IAI1): deoD (B7LXU6; by sequence model)
- Escherichia coli O81 (strain ED1a): deoD (B7N2V8; by sequence model)
- Escherichia coli O9:H4 (strain HS): deoD (A8A8B3; by sequence model)
- Escherichia fergusonii (strain ATCC 35469 / DSM 13698 / CCUG 18766 / IAM 14443 / JCM 21226 / LMG 7866 / NBRC 102419 / NCTC 12128 / CDC 0568-73): deoD (B7LNS4; by sequence model)
- Exiguobacterium artemiae (strain DSM 17290 / CCUG 55495 / CIP 109462 / JCM 13490 / 255-15) (Exiguobacterium sibiricum): deoD (B1YJP1; by sequence model)
- Exiguobacterium sp. (strain ATCC BAA-1283 / AT1b): deoD (C4L2Y4; by sequence model)
- Geobacillus kaustophilus (strain HTA426): deoD (Q5KZM1; by sequence model)
- Geobacillus sp. (strain WCH70): deoD (C5D2F9; by sequence model)
- Geobacillus thermodenitrificans (strain NG80-2): deoD (A4IN93; by sequence model)
- Glaesserella parasuis serovar 5 (strain SH0165) (Haemophilus parasuis): deoD (B8F672; by sequence model)
- Haemophilus ducreyi (strain 35000HP / ATCC 700724): deoD (Q7VMS8; by sequence model)
- Haemophilus influenzae (strain 86-028NP): deoD (Q4QN30; by sequence model)
- Haemophilus influenzae (strain ATCC 51907 / DSM 11121 / KW20 / Rd): deoD (P44417; by sequence model)
- Haemophilus influenzae (strain PittEE): deoD (A5U9X5; by sequence model)
- Haemophilus influenzae (strain PittGG): deoD (A5UH23; by sequence model)
- Hahella chejuensis (strain KCTC 2396): deoD (Q2SHN2; by sequence model)
- Helicobacter acinonychis (strain Sheeba): deoD (Q17YP0; by sequence model)
- Helicobacter pylori (strain ATCC 700392 / 26695) (Campylobacter pylori): deoD (P56463; by sequence model)
- Helicobacter pylori (strain DSM 105292 / G27): deoD (B5Z8H2; by sequence model)
- Helicobacter pylori (strain HPAG1): deoD (Q1CS88; by sequence model)
- Helicobacter pylori (strain J99 / ATCC 700824) (Campylobacter pylori J99): deoD (Q9ZK38; by sequence model)
- Helicobacter pylori (strain P12): deoD (B6JN17; by sequence model)
- Helicobacter pylori (strain Shi470): deoD (B2UUU1; by sequence model)
- Histophilus somni (strain 129Pt) (Haemophilus somnus): deoD (Q0I1K5; by sequence model)
- Histophilus somni (strain 2336) (Haemophilus somnus): deoD (B0UVM2; by sequence model)
- Jannaschia sp. (strain CCS1): deoD (Q28U96; by sequence model)
- Klebsiella pneumoniae: deoD (Q59482; by sequence model)
- Klebsiella variicola (strain 342) (Klebsiella pneumoniae): deoD (B5Y274; by sequence model)
- Lacticaseibacillus casei (strain BL23) (Lactobacillus casei): deoD (B3W8N4; by sequence model)
- Lacticaseibacillus paracasei (strain ATCC 334 / BCRC 17002 / CCUG 31169 / CIP 107868 / KCTC 3260 / NRRL B-441) (Lactobacillus paracasei): deoD (Q03CD2; by sequence model)
- Lactococcus lactis subsp. cremoris (strain MG1363): deoD (O32810; by sequence model)
- Lactococcus lactis subsp. cremoris (strain SK11): deoD (Q02ZT0; by sequence model)
- Lactococcus lactis subsp. lactis (strain IL1403) (Streptococcus lactis): deoD (Q9CH10; by sequence model)
- Latilactobacillus sakei subsp. sakei (strain 23K) (Lactobacillus sakei subsp. sakei): deoD (Q38XI0; by sequence model)
- Levilactobacillus brevis (strain ATCC 367 / BCRC 12310 / CIP 105137 / JCM 1170 / LMG 11437 / NCIMB 947 / NCTC 947) (Lactobacillus brevis): deoD (Q03Q52; by sequence model)
- Limosilactobacillus reuteri (strain DSM 20016) (Lactobacillus reuteri): deoD (A5VHR2; by sequence model)
- Limosilactobacillus reuteri subsp. reuteri (strain JCM 1112) (Lactobacillus reuteri): deoD (B2G592; by sequence model)
- Listeria innocua serovar 6a (strain ATCC BAA-680 / CLIP 11262): deoD (Q92AF2; by sequence model)
- Listeria monocytogenes serotype 4a (strain HCC23): deoD (B8DDP6; by sequence model)
- Listeria monocytogenes serotype 4b (strain CLIP80459): deoD (C1KWF5; by sequence model)
- Listeria monocytogenes serotype 4b (strain F2365): deoD (Q71YG0; by sequence model)
- Listeria monocytogenes serovar 1/2a (strain ATCC BAA-679 / EGD-e): deoD (Q8Y644; by sequence model)
- Listeria welshimeri serovar 6b (strain ATCC 35897 / DSM 20650 / CCUG 15529 / CIP 8149 / NCTC 11857 / SLCC 5334 / V8): deoD (A0AJW1; by sequence model)
- Mannheimia succiniciproducens (strain KCTC 0769BP / MBEL55E): deoD (Q65RA4; by sequence model)
- Mycobacterium bovis (strain ATCC BAA-935 / AF2122/97): punA (P0A539; by similarity)
- Mycobacterium leprae (strain TN): punA (P46862; by similarity)
- Mycobacterium tuberculosis (strain ATCC 25618 / H37Rv): punA (P9WP01; by similarity)
- Mycobacterium tuberculosis (strain CDC 1551 / Oshkosh): punA (P9WP00; by similarity)
- Mycoplasmoides genitalium (strain ATCC 33530 / DSM 19775 / NCTC 10195 / G37) (Mycoplasma genitalium): deoD (P47295; by sequence model)
- Mycoplasmoides pirum (Mycoplasma pirum): deoD (P47724; by sequence model)
- Mycoplasmoides pneumoniae (strain ATCC 29342 / M129 / Subtype 1) (Mycoplasma pneumoniae): deoD (P75053; by sequence model)
- Myxococcus xanthus (strain DK1622): deoD (Q1D9Z7; by sequence model)
- Oceanobacillus iheyensis (strain DSM 14371 / CIP 107618 / JCM 11309 / KCTC 3954 / HTE831): deoD (Q8ENY0; by sequence model)
- Pasteurella multocida (strain Pm70): deoD (Q9CLE6; by sequence model)
- Pectobacterium atrosepticum (strain SCRI 1043 / ATCC BAA-672) (Erwinia carotovora subsp. atroseptica): deoD (Q6D989; by sequence model)
- Pectobacterium carotovorum subsp. carotovorum (strain PC1): deoD (C6DKM0; by sequence model)
- Photobacterium profundum (strain SS9): deoD2 (Q6LLA7; by sequence model); deoD1 (Q6LUH1; by sequence model)
- Photorhabdus laumondii subsp. laumondii (strain DSM 15139 / CIP 105565 / TT01) (Photorhabdus luminescens subsp. laumondii): deoD (Q7N930; by sequence model)
- Proteus mirabilis (strain HI4320): deoD (B4EWA1; by sequence model)
- Pseudoalteromonas translucida (strain TAC 125): deoD (Q3ICU8; by sequence model)
- Psychromonas ingrahamii (strain DSM 17664 / CCUG 51855 / 37): deoD (A1SYK4; by sequence model)
- Roseobacter denitrificans (strain ATCC 33942 / OCh 114) (Erythrobacter sp. (strain OCh 114)) (Roseobacter denitrificans): deoD (Q169T2; by sequence model)
- Salmonella agona (strain SL483): deoD (B5F527; by sequence model)
- Salmonella arizonae (strain ATCC BAA-731 / CDC346-86 / RSK2980): deoD (A9MRA4; by sequence model)
- Salmonella choleraesuis (strain SC-B67): deoD (Q57G38; by sequence model)
- Salmonella dublin (strain CT_02021853): deoD (B5FTC8; by sequence model)
- Salmonella enteritidis PT4 (strain P125109): deoD (B5R2J9; by sequence model)
- Salmonella gallinarum (strain 287/91 / NCTC 13346): deoD (B5R9V2; by sequence model)
- Salmonella heidelberg (strain SL476): deoD (B4TH02; by sequence model)
- Salmonella newport (strain SL254): deoD (B4T4H3; by sequence model)
- Salmonella paratyphi A (strain AKU_12601): deoD (B5BAK0; by sequence model)
- Salmonella paratyphi A (strain ATCC 9150 / SARB42): deoD (Q5PK20; by sequence model)
- Salmonella paratyphi B (strain ATCC BAA-1250 / SPB7): deoD (A9N7E3; by sequence model)
- Salmonella schwarzengrund (strain CVM19633): deoD (B4TU44; by sequence model)
- Salmonella typhi: deoD (Q8Z0U2; by sequence model)
- Salmonella typhimurium (strain LT2 / SGSC1412 / ATCC 700720): deoD (Q8ZJV7; by sequence model)
- Shewanella amazonensis (strain ATCC BAA-1098 / SB2B): deoD (A1S477; by sequence model)
- Shewanella baltica (strain OS155 / ATCC BAA-1091): deoD (A3D7J1; by sequence model)
- Shewanella baltica (strain OS185): deoD (A6WRB5; by sequence model)
- Shewanella baltica (strain OS223): deoD (B8E6P7; by sequence model)
- Shewanella denitrificans (strain OS217 / ATCC BAA-1090 / DSM 15013): deoD (Q12QG0; by sequence model)
- Shewanella frigidimarina (strain NCIMB 400): deoD (Q086F7; by sequence model)
- Shewanella loihica (strain ATCC BAA-1088 / PV-4): deoD (A3QGT0; by sequence model)
- Shewanella oneidensis (strain ATCC 700550 / JCM 31522 / CIP 106686 / LMG 19005 / NCIMB 14063 / MR-1): deoD3 (Q8EDM4; by sequence model); deoD2 (Q8EHK0; by sequence model); deoD1 (Q8EKK0; by sequence model)
- Shewanella sp. (strain MR-4): deoD (Q0HLE7; by sequence model)
- Shewanella sp. (strain MR-7): deoD (Q0HXQ1; by sequence model)
- Shigella boydii serotype 18 (strain CDC 3083-94 / BS512): deoD (B2TZR7; by sequence model)
- Shigella boydii serotype 4 (strain Sb227): deoD (Q31SV5; by sequence model)
- Shigella dysenteriae serotype 1 (strain Sd197): deoD (Q327L2; by sequence model)
- Shigella flexneri: deoD (Q83P00; by sequence model)
- Shigella flexneri serotype 5b (strain 8401): deoD (Q0SX27; by sequence model)
- Shigella sonnei (strain Ss046): deoD (Q3YU09; by sequence model)
- Streptococcus gordonii (strain Challis / ATCC 35105 / BCRC 15272 / CH1 / DL1 / V288): deoD (A8AXN4; by sequence model)
- Streptococcus pneumoniae (strain 70585): deoD (C1C6H0; by sequence model)
- Streptococcus pneumoniae (strain ATCC 700669 / Spain 23F-1): deoD (B8ZNN8; by sequence model)
- Streptococcus pneumoniae (strain CGSP14): deoD (B2INV3; by sequence model)
- Streptococcus pneumoniae (strain Hungary19A-6): deoD (B1IB05; by sequence model)
- Streptococcus pneumoniae (strain JJA): deoD (C1CDI3; by sequence model)
- Streptococcus pneumoniae (strain P1031): deoD (C1CJS5; by sequence model)
- Streptococcus pneumoniae (strain Taiwan19F-14): deoD (C1CS55; by sequence model)
- Streptococcus pneumoniae serotype 19F (strain G54): deoD (B5E3K8; by sequence model)
- Streptococcus pneumoniae serotype 2 (strain D39 / NCTC 7466): deoD (Q04L76; by sequence model)
- Streptococcus pyogenes serotype M12 (strain MGAS2096): deoD (Q1JC85; by sequence model)
- Streptococcus pyogenes serotype M12 (strain MGAS9429): deoD (Q1JM69; by sequence model)
- Streptococcus pyogenes serotype M4 (strain MGAS10750): deoD (Q1J733; by sequence model)
- Streptococcus pyogenes serotype M5 (strain Manfredo): deoD (A2RF09; by sequence model)
- Streptococcus suis (strain 05ZYH33): deoD (A4VWC2; by sequence model)
- Streptococcus suis (strain 98HAH33): deoD (A4W2M2; by sequence model)
- Streptococcus thermophilus: deoD (Q56037; by sequence model)
- Streptococcus thermophilus (strain ATCC BAA-491 / LMD-9): deoD (Q03KK1; by sequence model)
- Streptococcus uberis (strain ATCC BAA-854 / 0140J): deoD (B9DUK0; by sequence model)
- Thermoanaerobacter pseudethanolicus (strain ATCC 33223 / 39E) (Clostridium thermohydrosulfuricum): deoD (B0K889; by sequence model)
- Thermoanaerobacter sp. (strain X514): deoD (B0K6Y4; by sequence model)
- Tolumonas auensis (strain DSM 9187 / NBRC 110442 / TA 4): deoD (C4LAY8; by sequence model)
- Treponema pallidum (strain DSM 117211 / Nichols): deoD (O83716; by sequence model)
- Vibrio cholerae serotype O1 (strain ATCC 39315 / El Tor Inaba N16961): deoD2 (Q9KNB2; by sequence model); deoD1 (Q9KPM0; by sequence model)
- Vibrio parahaemolyticus serotype O3:K6 (strain RIMD 2210633): deoD2 (Q87G42; by sequence model); deoD1 (Q87M25; by sequence model)
- Vibrio vulnificus (strain CMCP6): deoD2 (Q8D3Z2; by sequence model); deoD1 (Q8DBS9; by sequence model)
- Vibrio vulnificus (strain YJ016): deoD2 (Q7MFG6; by sequence model); deoD1 (Q7MI41; by sequence model)
- Xenorhabdus nematophila (strain ATCC 19061 / DSM 3370 / CCUG 14189 / LMG 1036 / NCIMB 9965 / AN6): deoD (Q8KRT5; by sequence model)
- Yersinia enterocolitica serotype O:8 / biotype 1B (strain NCTC 13174 / 8081): deoD (A1JJA0; by sequence model)
- Yersinia pestis: deoD (Q8ZIQ2; by sequence model)
- Yersinia pestis (strain Pestoides F): deoD (A4TQJ0; by sequence model)
- Yersinia pestis bv. Antiqua (strain Angola): deoD (A9R046; by sequence model)
- Yersinia pestis bv. Antiqua (strain Antiqua): deoD (Q1C166; by sequence model)
- Yersinia pestis bv. Antiqua (strain Nepal516): deoD (Q1CMY7; by sequence model)
- Yersinia pseudotuberculosis serotype I (strain IP32953): deoD (Q66EV7; by sequence model)
- Yersinia pseudotuberculosis serotype IB (strain PB1/+): deoD (B2K3J1; by sequence model)
- Yersinia pseudotuberculosis serotype O:1b (strain IP 31758): deoD (A7FMH2; by sequence model)
- Yersinia pseudotuberculosis serotype O:3 (strain YPIII): deoD (B1JL34; by sequence model)

Literature: PMID:11786017, PMID:4978445, PMID:15819883, PMID:8782414, PMID:12999785

Enzyme classification: EC 2.4.2.1, purine-nucleoside phosphorylase
Rhea entry RHEA:36431.
